MYBPC2 (myosin binding protein C, fast type)
Signalling relations curated in SPIKE. Organism: Homo sapiens.

- Interacts with: MYBPC2 [PMID 18201573]; MYBPC2 [PMID 18201573]; GRB2 [PMID 17474147]